# References for The Resistance-Nodulation-Cell Division (RND) Superfamily (TC 2.A.6)

Abi-Mosleh, L., R.E. Infante, A. Radhakrishnan, J.L. Goldstein, and M.S. Brown. (2009). Cyclodextrin overcomes deficient lysosome-to-endoplasmic reticulum transport of cholesterol in Niemann-Pick type C cells. Proc. Natl. Acad. Sci. USA 106: 19316-19321.
Aires, J.R. and H. Nikaido. (2005). Aminoglycosides are captured from both periplasm and cytoplasm by the AcrD multidrug efflux transporter of Escherichia coli. J. Bacteriol. 187: 1923-1929.
Altmann, S.W., H.R. Davis, Jr., L.-J. Zhu, X. Yao, L.M. Hoos, G. Tetzloff, S.P.N. Iyer, M. Maguire, A. Golovko, M. Zeng, L. Wang, N. Murgolo, and M.P. Graziano. (2004). Niemann-Pick C1 like 1 protein is critical for intestinal cholesterol absorption. Science 303: 1201-1204.
Baev, N., G. Endre, G. Petrovics, Z. Banfalvi, and A. Kondorosi. (1991). Six nodulation genes of nod box locus 4 in Rhizobium meliloti are involved in nodulation signal production: nodM codes for D-glucosamine synthetase. Mol. Gen. Genet. 228: 113-124.
Bagai, I., W. Liu, C. Rensing, N.J. Blackburn, and M.M. McEvoy. (2007). Substrate-linked Conformational Change in the Periplasmic Component of a Cu(I)/Ag(I) Efflux System. J. Biol. Chem. 282(49): 35695-35702.
Baranova, N. and H. Nikaido. (2002). The BaeSR two-component regulatory system activates transcription of the yegMNOB (mdtABCD) transporter gene cluster in Escherichia coli and increases its resistance to novobiocin and deoxycholate. J. Bacteriol. 184: 4168-4176.
Begic, S., and E.A. Worobec (2008). The role of the Serratia marcescens SdeAB multidrug efflux pump and TolC homologue in fluoroquinolone resistance studied via gene-knockout mutagenesis. Microbiology 154: 454-61.
Betters, J.L. and L. Yu. (2010). NPC1L1 and cholesterol transport. FEBS Lett. [Epub: Ahead of Print]
Bina, X.R., C.L. Lavine, M.A. Miller, and J.E. Bina. (2008). The AcrAB RND efflux system from the live vaccine strain of Francisella tularensis is a multiple drug efflux system that is required for virulence in mice. FEMS Microbiol. Lett. 279: 226-233.
Bina, X.R., D. Provenzano, N. Nguyen, and J.E. Bina. (2008). Vibrio cholerae RND family efflux systems are required for antimicrobial resistance, optimal virulence factor production, and colonization of the infant mouse small intestine. Infect. Immun. 76: 3595-3605.
Bolhuis, A., C.P. Broekhuizen, A. Sorokin, M.L. van Roosmalen, G. Venema, S. Bron, W.J. Quax, and J.M. van Dijl. (1998). SecDF of Bacillus subtilis, a molecular siamese twin required for the efficient secretion of proteins. J. Biol. Chem. 273: 21217-21224.
Carstea, E.D., J.A. Morris, K.G. Coleman, S.K. Loftus, D. Zhang, C. Cummings, J. Gu, M.A. Rosenfeld, W.J. Pavan, D.B. Krizman et al. (1997). Niemann-Pick C1 disease gene: homology to mediators of cholesterol homeostasis. Science 277: 228-231.
Chan, Y.Y. and K.L. Chua. (2005). The Burkholderia pseudomallei BpeAB-OprB efflux pump: expression and impact on quorum sensing and virulence. J. Bacteriol. 187: 4707-4719.
Chan, Y.Y., H.S. Bian, T.M. Tan, M.E. Mattmann, G.D. Geske, J. Igarashi, T. Hatano, H. Suga, H.E. Blackwell, and K.L. Chua. (2007). Control of quorum sensing by a Burkholderia pseudomallei multidrug efflux pump. J. Bacteriol. 189: 4320-4324.
Chan, Y.Y., T.M. Tan, Y.M. Ong, and K.L. Chua. (2004). BpeAB-OprB, a multidrug efflux pump in Burkholderia pseudomallei. Antimicrob. Agents Chemother. 48: 1128-1135.
Chau, S.L., Y.W. Chu, and E.T. Houang. (2004). Novel resistance-nodulation-cell division efflux system AdeDE in Acinetobacter genomic DNA group 3. Antimicrob. Agents Chemother. 48: 4054-4055.
Chuanchuen, R., C.T. Narasaki, and H.P. Schweizer. (2002). The MexJK efflux pump of Pseudomonas aeruginosa requires OprM for antibiotic efflux but not for efflux of triclosan. J. Bacteriol. 184: 5036-5044.
Conroy, O., E.H. Kim, M.M. McEvoy, and C. Rensing. (2010). Differing ability to transport nonmetal substrates by two RND-type metal exporters. FEMS Microbiol. Lett. [Epub: Ahead of Print]
Cox, J.S., B. Chen, M. McNeil, and W.R. Jacobs Jr. (1999). Complex lipid determines tissue-specific replication of Mycobacterium tuberculosis in mice. Nature 402: 79-83.
Damier-Piolle, L., S. Magnet, S. Brémont, T. Lambert, and P. Courvalin (2008). AdeIJK, a resistance-nodulation-cell division pump effluxing multiple antibiotics in Acinetobacter baumannii. Antimicrob. Agents Chemother. 52: 557-562.
Davies, J.P., C. Scott, K. Oishi, A. Liapis, and Y.A. Ioannou. (2005). Inactivation of NPC1L1 causes multiple lipid transport defects and protects against diet-induced hypercholesterolemia. J. Biol. Chem. 280: 12710-12720.
Dinh, D., I.T. Paulsen, and M.H. Saier, Jr. (1994). A family of extracytoplasmic proteins that allow transport of large molecules across the outer membranes of Gram-negative bacteria. J. Bacteriol. 176: 3825-3831.
Dixit, S.S., D.E. Sleat, A.M. Stock, and P. Lobel. (2007). Do mammalian NPC1 and NPC2 play a role in intestinal cholesterol absorption? Biochem. J. 408: 1-5.
Domenech, P., M.B. Reed, C.S. Dowd, C. Manca, G. Kaplan, and C.E. Barry, III. (2004). The role of MmpL8 in sulfatide biogenesis and virulence of Mycobacterium tuberculosis. J. Biol. Chem. 279: 21257-21265.
Elkins, C.A. and L.B. Mullis. (2006). Mammalian steroid hormones are substrates for the major RND- and MFS-type tripartite multidrug efflux pumps of Escherichia coli. J. Bacteriol. 188: 1191-1195.
Evans, K., L. Passador, R. Srikumar, E. Tsang, J. Nezezon, and K. Poole. (1998). Influence of the MexAB-OprM multidrug efflux system on quorum sensing in Pseudomonas aeruginosa. J. Bacteriol. 180: 5443-5447.
Fernandez-Morena, M.A., J.L. Caballero, D.A. Hopwood, and F. Malpartida. (1991). The act cluster contains regulatory and antibiotic export genes, direct targets for translational control by the bldA tRNA gene of Streptomyces. Cell 66: 769-780.
Franke, S., G. Grass, and D.H. Nies. (2001). The product of the ybdE gene of the Escherichia coli chromosome is involved in detoxification of silver ions. Microbiology 147: 965-972.
Franke, S., G. Grass, and D.H. Nies. (2003). Molecular analysis of the copper-transporting efflux system CusCFBA of Escherichia coli. J. Bacteriol. 185: 3804-3812.
Goel, A.K., L. Rajagopal, N. Nagesh, and R.V. Sonti. (2002). Genetic locus encoding functions involved in biosynthesis and outer membrane localization of xanthomonadin in Xanthomonas oryzae pv. oryzae. J. Bacteriol. 184: 3539-3548.
Goldberg, M., T. Pribyl, S. Juhnke, and D. Nies. (1999). Energetics and topology of CzcA, a cation/proton antiporter of the resistance-nodulation-cell division protein family. J. Biol. Chem. 274: 26065-26070.
Grass, G. and C. Rensing. (2001). Genes involved in copper homeostasis in Escherichia coli. J. Bacteriol. 183: 2145-2147.
Guan, L., M. Ehrmann, H. Yoneyama, and T. Nakae. (1999). Membrane topology of the xenobiotic-exporting subunit, MexB, of the MexA,B-OprM extrusion pump in Pseudomonas aeruginosa. J. Biol. Chem. 274: 10517-10522.
Gupta, A., K. Matsui, J.-F. Lo, and S. Silver. (1999). Molecular basis for resistance to silver cations in Salmonella. Nature Med. 5: 183-188.
H. Runz, D. Dolle, A.M. Schlitter, and J. Zschocke. (2008). NPC-db, a Niemann-Pick type C disease gene variation database. Hum. Mutat. 29: 345-350.
Hagman, K.E., C.E. Lucas, J.T. Balthazar, L. Snyder, M. Nilles, R.C. Judd, and W.M. Shafer. (1997). The MtrD protein of Neisseria gonorrhoeae is a member of the resistance/nodulation/division protein family constituting part of an efflux system. Microbiology 143: 2117-2125.
Hearn, E.M., J.J. Dennis, M.R. Gray, and J.M. Foght. (2003). Identification and characterization of the emhABC efflux system for polycyclic aromatic hydrocarbons in Pseudomonas fluorescens cLP6a. J. Bacteriol. 185: 6233-6240.
Hearn, E.M., M.R. Gray, and J.M. Foght. (2006). Mutations in the central cavity and periplasmic domain affect efflux activity of the resistance-nodulation-division pump EmhB from Pseudomonas fluorescens cLP6a. J. Bacteriol. 188: 115-123.
Higgins, C.F. (2007). Multiple molecular mechanisms for multidrug resistance transporters. Nature 446: 749-757.
Hua, X., A. Nohturfft, J.L. Goldstein, and M.S. Brown. (1996). Sterol resistance in CHO cells traced to point mutation in SREBP cleavage-activating protein. Cell 87: 415-426.
Infante, R.E., A. Radhakrishnan, L. Abi-Mosleh, L.N. Kinch, M.L. Wang, N.V. Grishin, J.L. Goldstein, and M.S. Brown. (2008). Purified NPC1 protein: II. Localization of sterol binding to a 240-amino acid soluble luminal loop. J. Biol. Chem. 283: 1064-1075.
Infante, R.E., L. Abi-Mosleh, A. Radhakrishnan, J.D. Dale, M.S. Brown, and J.L. Goldstein. (2008). Purified NPC1 protein. I. Binding of cholesterol and oxysterols to a 1278-amino acid membrane protein. J. Biol. Chem. 283: 1052-1063.
Jeannot, K., M.L. Sobel, F. El Garch, K. Poole, and P. Plesiat. (2005). Induction of the MexXY efflux pump in Pseudomonas aeruginosa is dependent on drug-ribosome interaction. J Bacteriol. 187: 5341-5346.
Kamal, N., C. Rouquette-Loughlin, and W.M. Shafer. (2007). The TolC-Like Protein of Neisseria Meningitidis Is Required for Extracellular Production of the Repeats-in-Toxin Toxin FrpC but Not for Resistance to Antimicrobials Recognized by the Mtr Efflux Pump System. Infect. Immun. 75(12):6008-6012.
Kieboom, J. and J.A.M. de Bont. (2001). Identification and molecular characterization of an efflux system involved in Pseudomonas putida S12 multidrug resistance. Microbiology 147: 43-51.
Kieboom, J., J.J. Dennis, J.A. de Bont, and G.J. Zylstra. (1998). Identification and molecular characterization of an efflux pump involved in Pseudomonas putida S12 solvent tolerance. J. Biol. Chem. 273: 85-91.
Kim, H.S., D. Nagore, and H. Nikaido. (2010). Multidrug Efflux Pump MdtBC of Escherichia coli Is Active Only as a B2C Heterotrimer. J. Bacteriol. 192: 1377-1386.
Kim, J., J.G. Kim, Y. Kang, J.Y. Jang, G.J. Jog, J.Y. Lim, S. Kim, H. Suga, T. Nagamatsu, and I. Hwang. (2004). Quorum sensing and the LysR-type transcriptional activator ToxR regulate toxoflavin biosynthesis and transport in Burkholderia glumae. Mol. Microbiol. 54: 921-934.
Kohler, T., Michea-Hamzehpour, M., Henze, U., Gotoh, N., Curty, L.K., and Pechere, J.C. (1997). Characterization of MexE-MexF-OprN, a positively regulated multidrug efflux system of Pseudomonas aeruginosa. Mol. Microbiol. 23: 345-354.
Lau, S.Y. and H.I. Zgurskaya. (2005). Cell division defects in Escherichia coli deficient in the multidrug efflux transporter AcrEF-TolC. J. Bacteriol. 187: 7815-7825.
Leedjärv, A., A. Ivask, and M. Virta. (2008). Interplay of different transporters in the mediation of divalent heavy metal resistance in Pseudomonas putida KT2440. J. Bacteriol. 190: 2680-2689.
Lin, J., C. Cagliero, B. Guo, Y.-W. Barton, M.-C. Maurel, S. Payot, and Q. Zhang. (2005). Bile salts modulate expression of the CmeABC multidrug efflux pump in Campylobacter jejuni. J. Bacteriol. 187: 7417-7424.
Liscum, L. (2007). A role for NPC1 and NPC2 in intestinal cholesterol absorption--the hypothesis gutted. Biochem. J. 408: 1-5.
Liu, R., P. Lu, J.W. Chu, and F.J. Sharom. (2009). Characterization of fluorescent sterol binding to purified human NPC1. J. Biol. Chem. 284: 1840-1852.
Loftus, S.K., J.A. Morris, E.D. Carstea, J.Z. Gu, C. Cummings, A. Brown, J. Ellison, K. Ohno, M.A. Rosenfeld, D.A. Tagle et al. (1997). Murine model of Niemann-Pick C disease: mutation in a cholesterol homeostasis gene. Science 277: 232-235.
Lomovskaya, O. and M. Totrov. (2005). Vacuuming the periplasm. J. Bacteriol. 187: 1879-1883.
Ma, Y., A. Erkner, R. Gong, S. Yao, J. Taipale, K. Basler, and P.A. Beachy. (2002) Hedgehog-mediated patterning of the mammalian embryo requires transporter-like function of dispatched. Cell 111: 63-75.
Mao, W., M.S. Warren, D.S. Black, T. Satou, T. Murata, T. Nishino, N. Gotoh, and O. Lomovskaya. (2002). On the mechanism of substrate specificity by resistance nodulation division (RND)-type multidrug resistance pumps: the large periplasmic loops of MexD from Pseudomonas aeruginosa are involved in substrate recognition. Mol. Microbiol. 46: 889-901.
Maseda, H., M. Kitao, S. Eda, E. Yoshihara, and T. Nakae. (2002). A novel assembly process of the multicomponent xenobiotic efflux pump in Pseudomonas aeruginosa. Mol. Microbiol. 46: 677-686.
Masi, M., J.M. Pages, C. Villard, and E. Pradel. (2005). The eefABC multidrug efflux pump operon is repressed by H-NS in Enterobacter aerogenes. J. Bacteriol. 187: 3894-3897.
Masi, M., N. Saint, G. Molle, and J.M. Pagès. (2007). The Enterobacter aerogenes outer membrane efflux proteins TolC and EefC have different channel properties. Biochim. Biophys. Acta. 1768: 2559-2567.
Matsuo, T., K. Hayashi, Y. Morita, M. Koterasawa, W. Ogawa, T. Mizushima, T. Tsuchiya, and T. Kuroda. (2007). VmeAB, an RND-type multidrug efflux transporter in Vibrio parahaemolyticus. Microbiology. 153:4129-4137.
Mima, T., N. Kohira, Y. Li, H. Sekiya, W. Ogawa, T. Kuroda, and T. Tsuchiya. (2009). Gene cloning and characteristics of the RND-type multidrug efflux pump MuxABC-OpmB possessing two RND components in Pseudomonas aeruginosa. Microbiology 155: 3509-3517.
Mima, T., S. Joshi, M. Gomez-Escalada, and H.P. Schweizer. (2007). Identification and characterization of TriABC-OpmH, a triclosan efflux pump of Pseudomonas aeruginosa requiring two membrane fusion proteins. J. Bacteriol. 189: 7600-7609.
Moore, R.A., D. DeShazer, S. Reckseidler, A. Weissman, and D.E. Woods. (1999). Efflux-mediated aminoglycoside and macrolide resistance in Burkholderia pseudomallei. Antimicrob. Agents Chemother. 43: 465-470.
Murakami, S., R. Nakashima, E. Yamashita, and A. Yamaguchi. (2002). Crystal structure of bacterial multidrug efflux transporter AcrB. Nature 419: 587-593.
Murakami, S., R. Nakashima, E. Yamashita, T. Matsumoto, and A. Yamaguchi. (2006). Crystal structures of a multidrug transporter reveal a functionally rotating mechanism. Nature 443: 173-179.
Nagakubo, S., K. Nishino, T. Hirata, and A. Yamaguchi. (2002). The putative response regulator BaeR stimulates multidrug resistance of Escherichia coli via a novel multidrug exporter system, MdtABC. J. Bacteriol. 184: 4161-4167.
Nagano, K. and H. Nikaido. (2009). Kinetic behavior of the major multidrug efflux pump AcrB of Escherichia coli. Proc. Natl. Acad. Sci. USA 106: 5854-5858.
Nakano, Y., H.R. Kim, A. Kawakami, S. Roy, A.F. Schier, and P.W. Ingham. (2004). Inactivation of dispatched 1 by the chameleon mutation disrupts Hedgehog signalling in the zebrafish embryo. Biol. 269: 381-92.
Nehme D., Poole K. (2007). Assembly of the MexAB-OprM multidrug pump of Pseudomonas aeruginosa: component interactions defined by the study of pump mutant suppressors. J Bacteriol. 189: 6118-6127.
Nikaido, H. and Y. Takatsuka. (2009). Mechanisms of RND multidrug efflux pumps. Biochim. Biophys. Acta. 1794: 769-781.
Nishino, K. and A. Yamaguchi. (2001). Analysis of a complete library of putative drug transporter genes in Escherichia coli. J. Bacteriol. 183: 5803-5812.
Nishino,K., E. Nikaido, and A. Yamaguchi. (2007). Regulation of Multidrug Efflux Systems Involved in Multidrug and Metal Resistance of Salmonella enterica Serovar Typhimurium. J. Bacteriol. 189: 9066-9075.
Nishiyama, K., A. Fukuda, K. Morita, and H. Tokuda. (1999). Membrane deinsertion of SecA underlying proton motive force-dependent stimulation of protein translocation. EMBO J. 18: 1049-1058.
Palumbo, J.D., C.I. Kado, and D.A. Phillips. (1998). An isoflavonoid-inducible efflux pump in Agrobacterium tumefaciens is involved in competitive colonization of roots. J. Bacteriol. 180: 3107-3113.
Pamp, S.J., M. Gjermansen, H.K. Johansen, and T. Tolker-Nielsen. (2008). Tolerance to the antimicrobial peptide colistin in Pseudomonas aeruginosa biofilms is linked to metabolically active cells, and depends on the pmr and mexAB-oprM genes. Mol. Microbiol. 68: 223-240.
Papadopoulos, C.J., C.F. Carson, B.J. Chang, and T.V. Riley. (2008). Role of the MexAB-OprM efflux pump of Pseudomonas aeruginosa in tolerance to tea tree (Melaleuca alternifolia) oil and its monoterpene components terpinen-4-ol, 1,8-cineole, and α-terpineol. Appl. Environ. Microbiol. 74(6): 1932-1935.
Paulsen, I.T., M.H. Brown, and R.A. Skurray. (1996). Proton-dependent multidrug efflux pumps. Microbiol. Rev. 60: 575-608.
Peake, K.B. and J.E. Vance. (2010). Defective cholesterol trafficking in Niemann-Pick C-deficient cells. FEBS Lett. [Epub: Ahead of Print]
Pearson, J.P., C. van Delden, and B.H. Iglewski. (1999). Active efflux and diffusion are involved in transport of Pseudomonas aeruginosa cell-to-cell signals. J. Bacteriol. 181: 1203-1210.
Pontel, L.B., M.E. Audero, M. Espariz, S.K. Checa, and F.C. Soncini. (2007). GolS controls the response to gold by the hierarchical induction of Salmonella-specific genes that include a CBA efflux-coding operon. Mol. Microbiol. 66: 814-825.
Poole, K. (2008). Bacterial multidrug efflux pumps serve other functions. Microbe 3: 179-185.
Pos, K.M. (2009). Drug transport mechanism of the AcrB efflux pump. Biochim. Biophys. Acta. 1794: 782-793.
Rahman, M.M., T. Matsuo, W. Ogawa, M. Koterasawa, T. Kuroda, and T. Tsuchiya (2007). Molecular Cl- oning and Characterization of All RND-Type Efflux Transporters in Vibrio cholerae Non-O1. Microbiol Immunol 51: 1061-70.
Recht J, A. Martinez, S. Torello, and R. Kolter. (2000). Genetic analysis of sliding motility in Mycobacterium smegmatis. J. Bacteriol. 182: 4348-4351.
Robertson, G.T., T.B. Doyle, Q. Du, L. Duncan, K.E. Mdluli, and A.S. Lynch. (2007). A Novel indole compound that inhibits Pseudomonas aeruginosa growth by targeting MreB is a substrate for MexAB-OprM. J. Bacteriol. 189: 6870-6881.
Rojas, A., E. Duque, G. Mosqueda, G. Golden, A. Hurtado, J.L. Ramos, and A. Segura. (2001). Three efflux pumps are required to provide efficient tolerance to toluene in Pseudomonas putida DOT-T1E. J. Bacteriol. 183: 3967-3973.
Rosenberg, E.Y., D. Ma, and H. Nikaido. (2000). AcrD of Escherichia coli is an aminoglycoside efflux pump. J. Bacteriol. 182: 1754-1756.
Rouquette, C., J.B. Harmon, and W.M. Shafer. (1999). Induction of the mtrCDE-encoded efflux pump system of Neisseria gonorrhoeae requires MtrA, an AraC-like protein. Mol. Micobiol. 33: 651-658.
Saier, M.H., Jr., R. Tam, A. Reizer, and J. Reizer. (1994). Two novel families of bacterial membrane proteins concerned with nodulation, cell division and transport. Mol. Microbiol. 11: 841-847.
Seeger, M.A., A. Schiefner, T. Eicher, F. Verrey, K. Diederichs, and K.M. Pos. (2006). Structural asymmetry of AcrB trimer suggests a peristaltic pump mechanism. Science 313: 1295-1298.
Sennhauser, G., M.A. Bukowska, C. Briand, and M.G. Grütter. (2009). Crystal structure of the multidrug exporter MexB from Pseudomonas aeruginosa. J. Mol. Biol. 389: 134-145.
Sleat, D.E., J.A. Wiseman, M. El-Banna, S.M. Price, L. Verot, M.M. Shen, G.S. Tint, M.T. Vanier, S.U. Walkley, and P. Lobel. (2004). Genetic evidence for nonredundant functional cooperativity between NPC1 and NPC2 in lipid transport. Proc. Natl. Acad. Sci. USA 101: 5886-5891.
Su, C.C., F. Yang, F. Long, D. Reyon, M.D. Routh, D.W. Kuo, A.K. Mokhtari, J.D. Van Ornam, K.L. Rabe, J.A. Hoy, Y.J. Lee, K.R. Rajashankar, and E.W. Yu. (2009). Crystal structure of the membrane fusion protein CusB from Escherichia coli. J. Mol. Biol. 393: 342-355.
Symmons, M.F., E. Bokma, E. Koronakis, C. Hughes, and V. Koronakis. (2009). The assembled structure of a complete tripartite bacterial multidrug efflux pump. Proc. Natl. Acad. Sci. USA 106: 7173-7178.
Törnroth-Horsefield, S., P. Gourdon, R. Horsefield, L. Brive, N. Yamamoto, H. Mori, A. Snijder, and R. Neutze. (2007). Crystal structure of AcrB in complex with a single transmembrane subunit reveals another twist. Structure. 15: 1663-1673.
Takatsuka, Y. and H. Nikaido. (2007). Site-Directed Disulfide Cross-Linking Shows that Cleft Flexibility in the Periplasmic Domain Is Needed for the Multidrug Efflux Pump AcrB of Escherichia coli. J. Bacteriol. 189(23):8677-8684.
Takatsuka, Y. and H. Nikaido. (2009). Covalently linked trimer of the AcrB multidrug efflux pump provides support for the functional rotating mechanism. J. Bacteriol. 191: 1729-1737.
Takatsuka, Y., C. Chen, and H. Nikaido. (2010). Mechanism of recognition of compounds of diverse structures by the multidrug efflux pump AcrB of Escherichia coli. Proc. Natl. Acad. Sci. USA 107: 6559-6565.
Terán, W., A. Felipe, S. Fillet, M.E. Guazzaroni, T. Krell, R. Ruiz, J.L. Ramos, and M.T. Gallegos. (2007). Complexity in efflux pump control: cross-regulation by the paralogues TtgV and TtgT. Mol. Microbiol. 66(6):1416-1428.
Tseng, T.-T., K.S. Gratwick, J. Kollman, D. Park, D.H. Nies, A. Goffeau, and M.H. Saier, Jr. (1999). The RND permease superfamily: an ancient, ubiquitous and diverse family that includes human disease and development proteins. J. Mol. Microbiol. Biotechnol. 1: 107-125.
White, D.G., J.D. Goldman, B. Demple, and S.B. Levy. (1997). The acrAB locus in organic solvent tolerance meditated by expression of marA, soxS, or robA in Escherichia coli. J. Bacteriol. 179: 6122-6126.
Yang, S., C.R. Lopez, and E.L. Zechiedrich. (2006). Quorum sensing and multidrug transporters in Escherichia coli. Proc. Natl. Acad. Sci. USA 103: 2386-2391.
Yu, E.W., G. McDermott, H.I. Zgurskaya, H. Nikaido, and D.E. Koshland, Jr. (2003). Structural basis of multiple drug-binding capacity of the AcrB multidrug efflux pump. Science 300: 976-980.
Yu, E.W., J.R. Aires, and H. Nikaido. (2003). AcrB multidrug efflux pump of Escherichia coli: composite substrate-binding cavity of exceptional flexibility generates its extremely wide substrate specificity. J. Bacteriol. 185: 5657-5664.
Zgurskaya, H.I. and H. Nikaido. (2000). Cross-linked complex between oligomeric periplasmic lipoprotein AcrA and the inner-membrane-associated multidrug efflux pump AcrB from Escherichia coli. J. Bacteriol. 182: 4264-4267.